RHEA:61068: horhammericine + acetyl-CoA = 19-O-acetylhorhammericine + CoA

Left side:
- horhammericine [hörhammericine(1+)]: CHEBI:144375; formula C21H25N2O4, charge 1; SMILES COC(=O)C1=C2Nc3ccccc3[C@@]23CC[NH+]2C[C@@H]4O[C@@H]4[C@@]([C@@H](C)O)(C1)[C@H]23
- acetyl-CoA [acetyl-CoA(4−)]: CHEBI:57288; formula C23H34N7O17P3S, charge -4; SMILES CC(=O)SCCNC(=O)CCNC(=O)[C@H](O)C(C)(C)COP(=O)([O-])OP(=O)([O-])OC[C@H]1O[C@@H](n2cnc3c(N)ncnc32)[C@H](O)[C@@H]1OP(=O)([O-])[O-]
Right side:
- 19-O-acetylhorhammericine [19-O-acetylhörhammericine(1+)]: CHEBI:144376; formula C23H27N2O5, charge 1; SMILES COC(=O)C1=C2Nc3ccccc3[C@@]23CC[NH+]2C[C@@H]4O[C@@H]4[C@@]([C@@H](C)OC(C)=O)(C1)[C@H]23
- CoA [coenzyme A(4−)]: CHEBI:57287; formula C21H32N7O16P3S, charge -4; SMILES CC(C)(COP(=O)([O-])OP(=O)([O-])OC[C@H]1O[C@@H](n2cnc3c(N)ncnc32)[C@H](O)[C@@H]1OP(=O)([O-])[O-])[C@@H](O)C(=O)NCCC(=O)NCCS
Reaction SMILES (left to right): [H][C@@]12[NH+]3CC[C@@]14C1=C(C=CC=C1)N/C4=C(\C(=O)OC)C[C@]2([C@@H](C)O)[C@H]1O[C@H]1C3.CC(=O)SCCNC(=O)CCNC(=O)[C@H](O)C(C)(C)COP(=O)([O-])OP(=O)([O-])OC[C@H]1O[C@@H](N2C=NC3=C2N=CN=C3N)[C@H](O)[C@@H]1OP(=O)([O-])[O-]>>[H][C@@]12[NH+]3CC[C@@]14C1=C(C=CC=C1)N/C4=C(\C(=O)OC)C[C@]2([C@@H](C)OC(C)=O)[C@H]1O[C@H]1C3.CC(C)(COP(=O)([O-])OP(=O)([O-])OC[C@H]1O[C@@H](N2C=NC3=C2N=CN=C3N)[C@H](O)[C@@H]1OP(=O)([O-])[O-])[C@@H](O)C(=O)NCCC(=O)NCCS
Status: approved, chemically balanced.

Enzymes curated in Swiss-Prot (1 proteins, 1 organisms):
- Catharanthus roseus (Madagascar periwinkle) (Vinca rosea): TAT, Tabersonine-19-hydroxy-O-acetyltransferase (A0A2K8FQU5; experimental; PMID:29438577, PMID:31009114)

Literature: PMID:29438577, PMID:31009114
